# lincosamide nucleotidyltransferase A/C/D/E
KEGG ortholog K19545
Symbol: lnuA_C_D_E, lin

## Functional classification
  KEGG Orthology (KO) > Brite Hierarchies > Protein families: signaling and cellular processes > Antimicrobial resistance genes
  Antimicrobial resistance genes > Gene variants > Macrolide resistance genes > Others

## References
  Achard A et al. New lnu(C) gene conferring resistance to lincomycin by nucleotidylation in Streptococcus agalactiae UCN36. Antimicrob Agents Chemother 49:2716-9 (2005) doi:10.1128/AAC.49.7.2716-2719.2005
  Zhao Q et al. Identification of the novel lincosamide resistance gene lnu(E) truncated by ISEnfa5-cfr-ISEnfa5 insertion in Streptococcus suis: de novo synthesis and confirmation of functional activity in Staphylococcus aureus. Antimicrob Agents Chemother 58:1785-8 (2014) doi:10.1128/AAC.02007-13
